Organism: Escherichia coli (strain SE11)

Sub-pathway: oxaloacetate from (S)-malate (quinone route)
Step 1 of 1: Probable malate:quinone oxidoreductase, gene mqo (ECSE_2478), UniProt B6I1A8, EC 1.1.5.4
  (S)-malate + a quinone = a quinol + oxaloacetate [RHEA:46012]
  Cofactors: FAD
  Evidence for the pathway: by sequence model

Sub-pathway: succinate from succinyl-CoA (ligase route)
Step 1 of 1: Succinate--CoA ligase [ADP-forming] subunit beta, gene sucC (ECSE_0787), UniProt B6I7Z9, EC 6.2.1.5
  succinyl-CoA + ADP + phosphate => succinate + ATP + CoA [RHEA:17661]
  succinyl-CoA + GDP + phosphate => GTP + succinate + CoA [RHEA:22120]
  Cofactors: Mg(2+)
  Evidence for the pathway: by sequence model

Pathway: tricarboxylic acid cycle (carbohydrate metabolism) in Escherichia coli (strain SE11).
